# The Nicalin (Nicalin) Family (TC 8.A.144)

Transporter Classification Database family. Class 8: Accessory Factors Involved in Transport; subclass 8.A: Auxiliary transport proteins. 6 transport systems.

8.A.144.1.1  Nicalin, NCLN, of 563 aas and 2 TMSs, N- and C-terminal. The protein forms a complex with Sec61 (TC# 3.A.5.9.1) together with several other accessory proteins (see family description) (McGilvray et al. 2020).
Example: NCLN of Homo sapiens
Protein: NCLN (Q969V3) - BOS complex subunit NCLN - Homo sapiens (Human) - 2 TMS - Endoplasmic reticulum membrane / Single-pass membrane protein

8.A.144.1.2  Nicolin-1 of 586 aas and probably 2 TMSs, N- and C-terminal.
Example: Nicolin-1 of Eimeria brunetti
Protein: CDJ49969.1 - Nicalin-1, related - Eimeria brunetti - 3 TMS

8.A.144.1.3  Uncharacterized protein of 549 aas and 2 TMSs, N- and C-terminal.
Example: UP of Leishmania donovani
Protein: XP_003861689.1 - hypothetical protein, conserved - Leishmania donovani - 2 TMS

8.A.144.1.4  Uncharacterized protein of 541 aas and 2 TMSs, N- and C-terminal, but possibly as many as two TMSs in the central region.
Example: UP of Halteria grandinella
Protein: TNV81984.1 - hypothetical protein FGO68_gene14046 - Halteria grandinella - 3 TMS

8.A.144.1.5  M28 family peptidase of 301 aas and 1 N-terminal TM
Example: Peptidase of Cecembia rubra
Protein: WP_106568776.1 - Length: - Cecembia rubra

8.A.144.2.1  M20/M25/M40 family metallo-hydrolase of 302 aas and no TMSs.
Example: Protease of Fibrisoma limi
Protein: WP_144051564.1 - M20/M25/M40 family metallo-hydrolase - Fibrisoma limi